Curated chemical-gene interactions, Comparative Toxicogenomics Database
Organism: Canis lupus familiaris

The compound results in increased activity of protein mutant form:
- NR1I3 (PMID 21778469)

Compound: 1,4-bis(2-(3,5-dichloropyridyloxy))benzene (MeSH C028474)
